Reaction: H2O + Formamidopyrimidine nucleoside triphosphate <-> Formate + 2,5-Diaminopyrimidine nucleoside triphosphate (SABIO-RK)